Glycolysis in Chloroherpeton thalassium (strain ATCC 35110 / GB-78)

Class: Carbohydrate degradation

Sub-pathway: D-glyceraldehyde 3-phosphate from glycerone phosphate
Step 1 of 1: Triosephosphate isomerase, gene tpiA (Ctha_0537), UniProt B3QV54, EC 5.3.1.1
  D-glyceraldehyde 3-phosphate = dihydroxyacetone phosphate [RHEA:18585]
  Location: Cytoplasm
  Function: Involved in the gluconeogenesis. Catalyzes stereospecifically the conversion of dihydroxyacetone phosphate (DHAP) to D-glyceraldehyde-3-phosphate (G3P).
  Evidence for the pathway: by sequence model

Sub-pathway: pyruvate from D-glyceraldehyde 3-phosphate
Step 2 of 5: Phosphoglycerate kinase, gene pgk (Ctha_0784), UniProt B3QWD9, EC 2.7.2.3
  (2R)-3-phosphoglycerate + ATP = (2R)-3-phospho-glyceroyl phosphate + ADP [RHEA:14801]
  Location: Cytoplasm
  Evidence for the pathway: by sequence model
Step 3 of 5: 2,3-bisphosphoglycerate-dependent phosphoglycerate mutase, gene gpmA (Ctha_2159), UniProt B3QVL0, EC 5.4.2.11
  (2R)-2-phosphoglycerate = (2R)-3-phosphoglycerate [RHEA:15901]
  Evidence for the pathway: by sequence model
Step 4 of 5: Enolase, gene eno (Ctha_1048), UniProt B3QXY4, EC 4.2.1.11
  (2R)-2-phosphoglycerate = phosphoenolpyruvate + H2O [RHEA:10164]
  Cofactors: Mg(2+)
  Location: Cytoplasm. Secreted. Cell surface
  Function: Catalyzes the reversible conversion of 2-phosphoglycerate (2-PG) into phosphoenolpyruvate (PEP). It is essential for the degradation of carbohydrates via glycolysis.
  Evidence for the pathway: by sequence model
